Reactions recorded in ECMDB (Escherichia coli K-12 MG1655)

Adenosine triphosphate + Water + Thiosulfate => ADP + Hydrogen ion + Phosphate + Thiosulfate (PMID 21988831); enzyme: b2422 and b2425 and b2424 and b2423
glutaredoxin + Uridine 5'-diphosphate => dUDP + glutaredoxin + Water (PMID 21988831); enzyme: b0849 and b2675 and b2676
Guanosine diphosphate + glutaredoxin => dGDP + glutaredoxin + Water (PMID 21988831); enzyme: b0849 and b2675 and b2676
CDP + glutaredoxin => dCDP + glutaredoxin + Water (PMID 21988831); enzyme: b0849 and b2675 and b2676
ADP + glutaredoxin => dADP + glutaredoxin + Water (PMID 21988831); enzyme: b0849 and b2675 and b2676
glutaredoxin + Uridine 5'-diphosphate => dUDP + glutaredoxin + Water (PMID 21988831); enzyme: b1064 and b2675 and b2676
Guanosine diphosphate + glutaredoxin => dGDP + glutaredoxin + Water (PMID 21988831); enzyme: b1064 and b2675 and b2676
CDP + glutaredoxin => dCDP + glutaredoxin + Water (PMID 21988831); enzyme: b1064 and b2675 and b2676
ADP + glutaredoxin => dADP + glutaredoxin + Water (PMID 21988831); enzyme: b1064 and b2675 and b2676
glutaredoxin + Uridine 5'-diphosphate => dUDP + glutaredoxin + Water (PMID 21988831); enzyme: b3610 and b2675 and b2676
Guanosine diphosphate + glutaredoxin => dGDP + glutaredoxin + Water (PMID 21988831); enzyme: b3610 and b2675 and b2676
CDP + glutaredoxin => dCDP + glutaredoxin + Water (PMID 21988831); enzyme: b3610 and b2675 and b2676
ADP + glutaredoxin => dADP + glutaredoxin + Water (PMID 21988831); enzyme: b3610 and b2675 and b2676
glutaredoxin + Uridine 5'-diphosphate => dUDP + glutaredoxin + Water (PMID 21988831); enzyme: b1654 and b2675 and b2676
Guanosine diphosphate + glutaredoxin => dGDP + glutaredoxin + Water (PMID 21988831); enzyme: b1654 and b2675 and b2676
CDP + glutaredoxin => dCDP + glutaredoxin + Water (PMID 21988831); enzyme: b1654 and b2675 and b2676
ADP + glutaredoxin => dADP + glutaredoxin + Water (PMID 21988831); enzyme: b1654 and b2675 and b2676
Adenosine triphosphate + Water + Putrescine => ADP + Hydrogen ion + Phosphate + Putrescine (PMID 21988831); enzyme: b0854 and b0855 and b0856 and b0857
Adenosine triphosphate + Water + Putrescine => ADP + Hydrogen ion + Phosphate + Putrescine (PMID 21988831); enzyme: b1126 and b1125 and b1124 and b1123
Adenosine triphosphate + Water + Spermidine => ADP + Hydrogen ion + Phosphate + Spermidine (PMID 21988831); enzyme: b1126 and b1125 and b1124 and b1123
Adenosine triphosphate + Water + Putrescine => ADP + Hydrogen ion + Phosphate + Putrescine (PMID 21988831); enzyme: b1440 and b1441 and b1442 and b1443
Adenosine triphosphate + Water + Spermidine => ADP + Hydrogen ion + Phosphate + Spermidine (PMID 21988831); enzyme: b1440 and b1441 and b1442 and b1443
Hydrogen ion + Menaquinol 8 + Trimethylamine N-Oxide => Water + Menaquinone 8 + Trimethylamine (PMID 21988831); enzyme: b0894 and b0895 and b0896
2-Demethylmenaquinol 8 + Hydrogen ion + Trimethylamine N-Oxide => 2-Demethylmenaquinone 8 + Water + Trimethylamine (PMID 21988831); enzyme: b0894 and b0895 and b0896
2-Demethylmenaquinol 8 + Dimethyl sulfoxide => 2-Demethylmenaquinone 8 + Dimethyl sulfide + Water (PMID 21988831); enzyme: b0894 and b0895 and b0896
Dimethyl sulfoxide + Menaquinol 8 => Dimethyl sulfide + Water + Menaquinone 8 (PMID 21988831); enzyme: b0894 and b0895 and b0896
Hydrogen ion + Menaquinol 8 + Trimethylamine N-Oxide => Water + Menaquinone 8 + Trimethylamine (PMID 21988831); enzyme: b1587 and b1588 and b1589 and b1590
Dimethyl sulfoxide + Menaquinol 8 => Dimethyl sulfide + Water + Menaquinone 8 (PMID 21988831); enzyme: b1587 and b1588 and b1589 and b1590
Menaquinol 8 + Selenocystathionine => Water + Menaquinone 8 + Selenite (PMID 21988831); enzyme: b1587 and b1588 and b1589 and b1590
Hydrogen ion + Menaquinol 8 + Trimethylamine N-Oxide => Water + Menaquinone 8 + Trimethylamine (PMID 21988831); enzyme: b0996 and b0997
2-Demethylmenaquinol 8 + Hydrogen ion + Trimethylamine N-Oxide => 2-Demethylmenaquinone 8 + Water + Trimethylamine (PMID 21988831); enzyme: b0996 and b0997
Hydrogen ion + Menaquinol 8 + Trimethylamine N-Oxide => Water + Menaquinone 8 + Trimethylamine (PMID 21988831); enzyme: b1872 and b1873
2-Demethylmenaquinol 8 + Hydrogen ion + Trimethylamine N-Oxide => 2-Demethylmenaquinone 8 + Water + Trimethylamine (PMID 21988831); enzyme: b1872 and b1873
Adenosine triphosphate + Water + Butanesulfonate => ADP + Butanesulfonate + Hydrogen ion + Phosphate (PMID 21988831); enzyme: b0365 and b0366 and b0367
Adenosine triphosphate + Water + Taurine => ADP + Hydrogen ion + Phosphate + Taurine (PMID 21988831); enzyme: b0365 and b0366 and b0367
Adenosine triphosphate + Water + Isethionic acid => ADP + Hydrogen ion + Isethionic acid + Phosphate (PMID 21988831); enzyme: b0365 and b0366 and b0367
Adenosine triphosphate + Water + Butanesulfonate => ADP + Butanesulfonate + Hydrogen ion + Phosphate (PMID 21988831); enzyme: b0936 and b0933 and b0934
Adenosine triphosphate + Water + Ethanesulfonate => ADP + Ethanesulfonate + Hydrogen ion + Phosphate (PMID 21988831); enzyme: b0936 and b0933 and b0934
Adenosine triphosphate + Water + Methanesulfonate => ADP + Hydrogen ion + Methanesulfonate + Phosphate (PMID 21988831); enzyme: b0936 and b0933 and b0934
Adenosine triphosphate + Water + Sulfoacetate => ADP + Hydrogen ion + Phosphate + Sulfoacetate (PMID 21988831); enzyme: b0936 and b0933 and b0934
Adenosine triphosphate + Water + Isethionic acid => ADP + Hydrogen ion + Isethionic acid + Phosphate (PMID 21988831); enzyme: b0936 and b0933 and b0934
2 Hydrogen ion + Hydrogen (gas) + Ubiquinone-8 => Ubiquinol-8 + 2 Hydrogen ion (PMID 21988831); enzyme: b0972 and b0973 and b0974
2-Demethylmenaquinone 8 + 2 Hydrogen ion + Hydrogen (gas) => 2-Demethylmenaquinol 8 + 2 Hydrogen ion (PMID 21988831); enzyme: b0972 and b0973 and b0974
2 Hydrogen ion + Hydrogen (gas) + Menaquinone 8 => Menaquinol 8 + 2 Hydrogen ion (PMID 21988831); enzyme: b0972 and b0973 and b0974
2 Hydrogen ion + Hydrogen (gas) + Ubiquinone-8 => Ubiquinol-8 + 2 Hydrogen ion (PMID 21988831); enzyme: b2994 and b2995 and b2996 and b2997
2-Demethylmenaquinone 8 + 2 Hydrogen ion + Hydrogen (gas) => 2-Demethylmenaquinol 8 + 2 Hydrogen ion (PMID 21988831); enzyme: b2994 and b2995 and b2996 and b2997
2 Hydrogen ion + Hydrogen (gas) + Menaquinone 8 => Menaquinol 8 + 2 Hydrogen ion (PMID 21988831); enzyme: b2994 and b2995 and b2996 and b2997
2 Hydrogen ion + Hydrogen (gas) + Ubiquinone-8 => Ubiquinol-8 + 2 Hydrogen ion (PMID 21988831); enzyme: b2719 and b2720 and b2721 and b2722 and b2723 and b2724
2 Hydrogen ion + 0.5Oxygen + Ubiquinol-8 => Water + Ubiquinone-8 + 2 Hydrogen ion (PMID 21988831); enzyme: b0978 and b0979
2 Hydrogen ion + Menaquinol 8 + 0.5Oxygen => Water + Menaquinone 8 + 2 Hydrogen ion (PMID 21988831); enzyme: b0978 and b0979
2 Hydrogen ion + 0.5Oxygen + Ubiquinol-8 => Water + Ubiquinone-8 + 2 Hydrogen ion (PMID 21988831); enzyme: b0733 and b0734
2 Hydrogen ion + 0.5Oxygen + Ubiquinol-8 => Water + Ubiquinone-8 + 2 Hydrogen ion (PMID 21988831); enzyme: b0429 and b0430 and b0431 and b0432
4 Hydrogen ion + 0.5Oxygen + Ubiquinol-8 => Water + Ubiquinone-8 + 4 Hydrogen ion (PMID 21988831); enzyme: b0429 and b0430 and b0431 and b0432
Adenosine triphosphate + Water + Ferric enterobactin => ADP + Ferric enterobactin + Hydrogen ion + Phosphate (PMID 21988831); enzyme: b0592 and b0588 and b0590 and b0589
Adenosine triphosphate + Water + ferric 2,3-dihydroxybenzoylserine => ADP + ferric 2,3-dihydroxybenzoylserine + Hydrogen ion + Phosphate (PMID 21988831); enzyme: b0592 and b0588 and b0590 and b0589
Adenosine triphosphate + Water + L-Glutamate => ADP + L-Glutamate + Hydrogen ion + Phosphate (PMID 21988831); enzyme: b0655 and b0654 and b0653 and b0652
Adenosine triphosphate + Water + L-Aspartic acid => ADP + L-Aspartic acid + Hydrogen ion + Phosphate (PMID 21988831); enzyme: b0655 and b0654 and b0653 and b0652
applipoprotein + PE(14:0/14:0) => 2-Acyl-sn-glycero-3-phosphoethanolamine (N-C16:0) + lipoprotein (PMID 21988831); enzyme: b0657 and b1677
applipoprotein + PG(16:0/16:0) => 2-Acyl-sn-glycero-3-phosphoglycerol (N-C16:0) + lipoprotein (PMID 21988831); enzyme: b0657 and b1677
Ubiquinone-8 + Succinic acid => Fumaric acid + Ubiquinol-8 (PMID 21988831); enzyme: b0721 and b0722 and b0723 and b0724